Pathway: L-arginine biosynthesis
Organism: Janthinobacterium sp. (strain Marseille) (Minibacterium massiliensis)

Class: Amino-acid biosynthesis

Sub-pathway: L-arginine from L-ornithine and carbamoyl phosphate
Step 2 of 3: Argininosuccinate synthase, gene argG (mma_0847), UniProt A6SW90, EC 6.3.4.5
  L-citrulline + L-aspartate + ATP = 2-(N(omega)-L-arginino)succinate + AMP + diphosphate + H(+) [RHEA:10932]
  Location: Cytoplasm
  Evidence for the pathway: by sequence model
Step 3 of 3: Argininosuccinate lyase, gene argH (mma_1138), UniProt A6SX31, EC 4.3.2.1
  2-(N(omega)-L-arginino)succinate = fumarate + L-arginine [RHEA:24020]
  Location: Cytoplasm
  Evidence for the pathway: by sequence model

Sub-pathway: N(2)-acetyl-L-ornithine from L-glutamate
Step 2 of 4: Acetylglutamate kinase, gene argB (mma_3235), UniProt A6T328, EC 2.7.2.8
  N-acetyl-L-glutamate + ATP = N-acetyl-L-glutamyl 5-phosphate + ADP [RHEA:14629]
  Location: Cytoplasm
  Evidence for the pathway: by sequence model
Step 3 of 4: N-acetyl-gamma-glutamyl-phosphate reductase, gene argC (mma_0296), UniProt A6SUN9, EC 1.2.1.38
  N-acetyl-L-glutamate 5-semialdehyde + phosphate + NADP(+) = N-acetyl-L-glutamyl 5-phosphate + NADPH + H(+) [RHEA:21588]
  Location: Cytoplasm
  Evidence for the pathway: by sequence model
